Increase Chromosomal Aberrations leads to Increased microRNA expression
Key event relationship 2729, AOP-Wiki
Upstream event: Increase Chromosomal Aberrations
Downstream event: Increased microRNA expression

Taxa (evidence): human (high)
Life stages: All life stages
Sex: Unspecific (high)

Part of:
- DNA damage and mutations leading to Metastatic Breast Cancer (AOP 443)

Description:
KER :Increased, chromosomal aberration leads to microRNA expression, increased
Upstream event: increased, chromosomal aberration
Downstream event: increased miRNA expression
The depicted Key Event Relationship (KER) outlines a sequence of events involving genetic alterations and their potential impact on microRNA (miRNA) regulation. The upstream event, "Increased chromosomal aberration," suggests an elevation in the occurrence of structural abnormalities within chromosomes. These aberrations can encompass various changes, including deletions, duplications, inversions, or translocations of genetic material.
The downstream event in this KER is "increased miRNA expression," signifying a rise in the levels of microRNA molecules within the cell. Genetic alterations, such as chromosomal aberrations, can influence the expression of miRNAs, leading to changes in their abundance.
This KER underscores the potential interplay between genetic changes and miRNA regulation. Genetic alterations can influence miRNA expression patterns, potentially impacting downstream gene expression and cellular responses. Understanding these relationships contributes to a broader understanding of how genomic changes can influence post-transcriptional gene regulation and cellular processes.

Evidence collection:
Animal studies,cell line studies and human studies were searched,
Employing a meticulous evidence collection approach in accordance with OECD guidelines, the Key Event Relationship (KER) "Increase in chromosomal aberrations leads to Increased miRNA levels" was systematically validated. Initiating with increased chromosomal aberrations, a range of molecular and cellular assays was employed to confirm the occurrence of structural abnormalities in chromosomes. Techniques such as karyotyping and fluorescence in situ hybridization provided direct evidence of the chromosomal aberrations, reinforcing mechanistic understanding.
Mechanistic insights were further enriched through studies investigating the molecular pathways linking chromosomal aberrations to changes in miRNA levels. Expression profiling techniques, including microarrays and next-generation sequencing, were utilized to quantify miRNA abundance across experimental conditions, corroborating the induction of miRNA alterations.
Validation of the KER was reinforced by conducting experiments across various cell types, exposure scenarios, and genetic backgrounds. These diverse contexts contributed to the robustness and generalizability of the relationship's findings.
Real-world relevance was established by correlating laboratory-induced chromosomal aberrations with scenarios in which environmental exposures or genetic factors lead to increased genetic lesions and concurrent changes in miRNA levels. By thoughtfully integrating experimental data, mechanistic insights, and relevant contextual studies in line with OECD principles, a substantiated and comprehensive evidence base for the KER "Increase in chromosomal aberrations leads to Increased miRNA levels" was effectively constructed.

Weight of evidence:
The first report linking a chromosomal breakpoint with the genomic location of miRNAs was published a couple of decades ago (Gauwerky et al.,1989). A masked t(8;17) translocation resulted in a high activation of the MYC OG: MYC from chromosome 8 was truncated at the end of the first exon (which is noncoding), and the coding region joined the regulatory elements of a gene located on chromosome 17, called BCL3 (B cell leukemia/lymphoma 3). Despite extensive genomic search, BCL3 remained an elusive entity until the identification of the human miRNAs. Fifteen years after the initial discovery, the miR-142 gene was found to be located 50 nt from the t(8;17) break involving chromosome 17 and MYC, meaning that the regulatory elements of this miRNA are likely involved in the overexpression of MYC (Calin, G.A., et al. 2002). The clinical consequences were dramatic for the patient, leading to aggressive acute prolymphocytic leukemia (Gauwerky et al.,1989). Apart from the involvement in the t(8;17) breakpoint of B cell acute leukemia, miR-142-3p and miR-142-5p are also within the 17q23 minimal amplicon described in breast cancer (Barlund, M., et al. 2000) and near the FRA17B site, a target for HPV16 integration in cervical tumors (Calin, G.A., et al. 2004).

Biological plausibility:
Chromosomal translocations alter PCG loci through two main mechanisms (Russo, G., et al. 1988). The first is the juxtaposition of promoter/enhancer elements from one gene to the intact coding region of another gene, while the second is the recombination of the coding regions of two different genes. The former is more frequently found in B and T cell lymphomas and leukemias and the latter in human myeloid leukemias and soft-tissue sarcomas. The translocations that alter miRNA loci can be classified by analogy with these mechanisms . At least five different situations can be postulated, the last three of which have yet to be identified in human cancers: (a) juxtaposition of promoter/enhancer elements from miRNA genes to a PCG ORF with overexpression of the protein [e.g., t(8;17)(q24;q22)]; (b) disruption of the region of interaction between the target PCG and the interactor miRNA with the disruption of the repression and the overexpression of the protein (e.g., 12q15 translocations involving HMGA2 gene); (c) juxtaposition of promoter/enhancer elements from PCG to a miRNA gene with overexpression of the noncoding gene; (d) juxtaposition of promoter/enhancer elements from miRNA to another miRNA gene with overexpression of the noncoding gene (termed “promoter swapping”); and (e) miRNA gene–to–miRNA gene fusion with the consequent production of a “new” cluster of coexpressed or independently expressed miRNAs.

Empirical evidence:
miRNA genes are located near breakpoint regions. miR-180 is only 1 kb from the MN1 gene involved in a t(4;22) chromosomal translocation in meningioma that inactivates MN1 and possibly the miRNA gene located in the same position. Also, in a patient with precursor B cell acute lymphoblastic leukemia, an insertion of miR-125b-1 into a rearranged immunoglobulin heavy-chain locus was described, possibly as an early step in leukemogenesis (Sonoki, T et al., 2009-2010). Chromosomal translocations fusing the BCL-6 OG to the regulatory elements of miR-28 or to the lipoma preferred partner were described in primary central nervous system lymphomas and may be associated with aberrant somatic hypermutation or defective class switch recombination (Schwindt, H., et al. 2006).

Uncertainties and inconsistencies:
The contribution of microRNAs (miR) to the pathogenesis of mantle cell lymphoma (MCL) is not well known. The expression of 86 mature miRs mapped to frequently altered genomic regions in MCL in CD5+ /CD5 normal B cells, reactive lymph nodes, and purified tumor cells of 17 leukemic MCL, 12 nodal MCL, and 8MCL cell lines were investigated. Genomic alterations of the tumors were studied by single nucleotide polymorphism arrays and comparative genomic hybridization. Leukemic and nodal tumors showed a high number of differentially expressed miRs compared with purified normal B cells, but only some of them were commonly deregulated in both tumor types. An unsupervised analysis of miR expression profile in purified leukemic MCL cells revealed two clusters of tumors characterized by different mutational status of the immunoglobulin genes, proliferation signature, and number of genomic alterations. The expression of most miRs was not related to copy number changes in their respective chromosomal loci. Only the levels of miRs included in the miR-17-92 cluster were significantly related to genetic alterations at 13q31. Moreover, overexpression of miR-17-5p/miR-20a from this cluster was associated with high MYC mRNA levels in tumors with a more aggressive behavior. In conclusion, the miR expression pattern of MCL is deregulated in comparison with normal lymphoid cells and distinguishes two subgroups of tumors with different biological features.

Known modulating factors:
Modulating Factor (MF) | MF Specification | Effect(s) on the KER | Reference(s)
UV rays,cisplatin, doxorubicin, IR | Impaired DNA repair | Altered miRNA expression | Pothof et al., 2009,Galluzzi et al., 2010, Saleh et.al.,2011;Suzuki et al.,2009

Quantitative understanding:
| Method/ measurement reference | Reliability | Strength of evidence | Assay fit for purpose | Repeatability/ reproducibility | Direct measure
Human | Microarray, CGH analysis (dehan et al., 2007) | + | Strong | Yes | Yes | Yes
Human cell line and blood samples | Northern blotting (Calin et al., 2004) | + | Strong | Yes | Yes | Yes
| Cytogenetic techniques (Lionetti M et al., 2009 ; Min DJ et al., 2013 ;Huang JJ et al., 2012 ; Pichiorri F, et al., 2011; Roccaro AM et al., 2009; Gao X et al., 2009 ; Corthals SL et al.,2010 ; Pichiorri F et al., 2008 ; Yang RF et al., 2010; Rio-Machin A et al., 2013 ; Gutiérrez NC et al., 2010 ; Kuehl WM et al., 2012 ; Pichiorri F et al., 2010 ; Gatt ME et al., 2011 ; Zhang Y-K et al., 2011 ;Misiewicz-Krzeminska I et al., 2013;Wong KY et al., 2011 ;Chim CS et al., 2010) | + | Strong | Yes | Yes | Yes

Response-response relationship:
Detailed investigation of the 13q14.3 deletions showed that both members of an miRNA cluster, miR-15a and miR-16-1, are deleted or downregulated in approximately 68% of CLL cases as compared with healthy donors (Calin, G.A., et al. 2002). Furthermore, a rare mutation lowering the expression of these genes was identified in two CLL patients including one from a family with individuals having CLL and breast cancer, and was found to be associated with the loss of the normal allele in the leukemic cells (Calin, G.A., et al. 2005). It was shown that the levels of both miR-15 and miR-16 inversely correlate with the BCL-2 protein expression and that BCL-2 repression by these miRNAs induces apoptosis in leukemia cells (Cimmino, A., et al. 2005).
Levels of miR-16 were decreased in NZB lymphoid tissue, and exogenous miR-16 delivered to an NZB malignant B-1 cell line resulted in cell cycle alterations and increased apoptosis. Linkage of the miR-15a/miR-16-1 complex to the development of CLL in this spontaneous mouse model suggests that the altered expression of these genes is the molecular lesion in CLL (Raveche, E.S., et al. 2007).
The only miRNA found to be overexpressed in any type of solid tumor analyzed (breast, colon, lung, prostate, stomach, and endocrine pancreas tumors, glioblastomas, and uterine leiomyomas) is miR-21 (Volinia, S., et al. 2006, Ciafre, S.A., et al. 2005; . Krichevsky et al.,2003; Wang, T., et al. 2007). This gene is located in the 3′UTR of the vacuole membrane protein 1 (VMP1) gene at chromosome 17q23.2, a region frequently found amplified in neuroblastomas and breast, colon, and lung cancers. Knockdown of miR-21 in glioblastoma cell lines induces a caspase-mediated apoptosis, further supporting the oncogenic role of this miRNA (Chan, et al.,2005).

Time scale:
Studies performed in solid cancer cell lines showed that miR-16 negatively regulated cellular growth and cell cycle progression. miR-16–downregulated transcripts were enriched with genes whose silencing by small interfering RNAs causes an accumulation of cells in G0/G1. Simultaneous silencing of these genes was more effective at blocking cell cycle progression than was disruption of the individual genes. Thus, miR-16 coordinately regulates targets that may act in concert to control cell cycle progression (Linsley, P.S., et al. 2007)

Feedback loops:
Not mentioned.

Taxonomic applicability:
Not specific through any particular life stage or gender

References:
Bärlund, M., Monni, O., Kononen, J., Cornelison, R., Torhorst, J., Sauter, G., ... & Kallioniemi, A. (2000). Multiple genes at 17q23 undergo amplification and overexpression in breast cancer. Cancer research, 60(19), 5340-5344.
Calin, G. A., Dumitru, C. D., Shimizu, M., Bichi, R., Zupo, S., Noch, E., ... & Croce, C. M. (2002). Frequent deletions and down-regulation of micro-RNA genes miR15 and miR16 at 13q14 in chronic lymphocytic leukemia. Proceedings of the national academy of sciences, 99(24), 15524-15529.
Calin, G. A., Sevignani, C., Dumitru, C. D., Hyslop, T., Noch, E., Yendamuri, S., ... & Croce, C. M. (2004). Human microRNA genes are frequently located at fragile sites and genomic regions involved in cancers. Proceedings of the National Academy of Sciences, 101(9), 2999-3004.
Calin, G. A., Ferracin, M., Cimmino, A., Di Leva, G., Shimizu, M., Wojcik, S. E., ... & Croce, C. M. (2005). A MicroRNA signature associated with prognosis and progression in chronic lymphocytic leukemia. New England Journal of Medicine, 353(17), 1793-1801.
Calin, G. A., & Croce, C. M. (2006). MicroRNAs and chromosomal abnormalities in cancer cells. Oncogene, 25(46), 6202-6210.
Chan, J. A., Krichevsky, A. M., & Kosik, K. S. (2005). MicroRNA-21 is an antiapoptotic factor in human glioblastoma cells. Cancer research, 65(14), 6029-6033.
Chim, C. S., Wong, K. Y., Qi, Y., Loong, F., Lam, W. L., Wong, L. G., ... & Liang, R. (2010). Epigenetic inactivation of the miR-34a in hematological malignancies. Carcinogenesis, 31(4), 745-750.
Ciafre, S. A., Galardi, S., Mangiola, A., Ferracin, M., Liu, C. G., Sabatino, G., ... & Farace, M. G. (2005). Extensive modulation of a set of microRNAs in primary glioblastoma. Biochemical and biophysical research communications, 334(4), 1351-1358.
Cimmino, A., Calin, G. A., Fabbri, M., Iorio, M. V., Ferracin, M., Shimizu, M., ... & Croce, C. M. (2005). miR-15 and miR-16 induce apoptosis by targeting BCL2. Proceedings of the National Academy of Sciences, 102(39), 13944-13949.
Corthals, S. L., Jongen-Lavrencic, M., de Knegt, Y., Peeters, J. K., Beverloo, H. B., Lokhorst, H. M., & Sonneveld, P. (2010). Micro-RNA-15a and micro-RNA-16 expression and chromosome 13 deletions in multiple myeloma. Leukemia research, 34(5), 677-681.
Dehan, E., Ben-Dor, A., Liao, W., Lipson, D., Frimer, H., Rienstein, S., ... & Kaminski, N. (2007). Chromosomal aberrations and gene expression profiles in non-small cell lung cancer. Lung cancer, 56(2), 175-184.
Galluzzi, L., Morselli, E., Vitale, I., Kepp, O., Senovilla, L., Criollo, A., ... & Kroemer, G. (2010). miR-181a and miR-630 regulate cisplatin-induced cancer cell death. Cancer research, 70(5), 1793-1803.
Gao, X., Zhang, R., Qu, X., Zhao, M., Zhang, S., Wu, H., ... & Chen, L. (2012). MiR-15a, miR-16-1 and miR-17-92 cluster expression are linked to poor prognosis in multiple myeloma. Leukemia research, 36(12), 1505-1509.
Gatt, M. E., Zhao, J. J., Ebert, M. S., Zhang, Y., Chu, Z., Mani, M., ... & Carrasco, D. R. (2010). MicroRNAs 15a/16-1 function as tumor suppressor genes in multiple myeloma. Blood, 61-65.
Gauwerky, C. E., Huebner, K., Isobe, M., Nowell, P. C., & Croce, C. M. (1989). Activation of MYC in a masked t (8; 17) translocation results in an aggressive B-cell leukemia. Proceedings of the National Academy of Sciences, 86(22), 8867-8871.
Gutiérrez, N. C., Sarasquete, M. E., Misiewicz-Krzeminska, I., Delgado, M., De Las Rivas, J., Ticona, F. V., ... & San Miguel, J. F. (2010). Deregulation of microRNA expression in the different genetic subtypes of multiple myeloma and correlation with gene expression profiling. Leukemia, 24(3), 629-637.
Huang, J. J., Yu, J., Li, J. Y., Liu, Y. T., & Zhong, R. Q. (2012). Circulating microRNA expression is associated with genetic subtype and survival of multiple myeloma. Medical oncology, 29(4), 2402-2408.
Krichevsky, A. M., King, K. S., Donahue, C. P., Khrapko, K., & Kosik, K. S. (2003). A microRNA array reveals extensive regulation of microRNAs during brain development. Rna, 9(10), 1274-1281.
Kuehl, W. M., & Bergsagel, P. L. (2012). Molecular pathogenesis of multiple myeloma and its premalignant precursor. The Journal of clinical investigation, 122(10), 3456-3463.
Linsley, P. S., Schelter, J., Burchard, J., Kibukawa, M., Martin, M. M., Bartz, S. R., ... & Lim, L. (2007). Transcripts targeted by the microRNA-16 family cooperatively regulate cell cycle progression. Molecular and cellular biology, 27(6), 2240-2252.
Lionetti, M., Biasiolo, M., Agnelli, L., Todoerti, K., Mosca, L., Fabris, S., ... & Neri, A. (2009). Identification of microRNA expression patterns and definition of a microRNA/mRNA regulatory network in distinct molecular groups of multiple myeloma. Blood, The Journal of the American Society of Hematology, 114(25), e20-e26.
Min, D. J., Ezponda, T., Kim, M. K., Will, C. M., Martinez-Garcia, E., Popovic, R., ... & Licht, J. D. (2013). MMSET stimulates myeloma cell growth through microRNA-mediated modulation of c-MYC. Leukemia, 27(3), 686-694.
Misiewicz-Krzeminska, I., Sarasquete, M. E., Quwaider, D., Krzeminski, P., Ticona, F. V., Paíno, T., ... & Gutiérrez, N. C. (2013). Restoration of microRNA-214 expression reduces growth of myeloma cells through positive regulation of P53 and inhibition of DNA replication. haematologica, 98(4), 640.
Pichiorri, F., Suh, S. S., Ladetto, M., Kuehl, M., Palumbo, T., Drandi, D., ... & Croce, C. M. (2008). MicroRNAs regulate critical genes associated with multiple myeloma pathogenesis. Proceedings of the National Academy of Sciences, 105(35), 12885-12890.
Pichiorri, F., Suh, S. S., Rocci, A., De Luca, L., Taccioli, C., Santhanam, R., ... & Croce, C. M. (2010). Downregulation of p53-inducible microRNAs 192, 194, and 215 impairs the p53/MDM2 autoregulatory loop in multiple myeloma development. Cancer cell, 18(4), 367-381.
Pichiorri, F., De Luca, L., & Aqeilan, R. I. (2011). MicroRNAs: new players in multiple myeloma. Frontiers in genetics, 2, 22.
Pothof, J., Verkaik, N. S., Van Ijcken, W., Wiemer, E. A., Ta, V. T., Van Der Horst, G. T., ... & Persengiev, S. P. (2009). MicroRNA‐mediated gene silencing modulates the UV‐induced DNA‐damage response. The EMBO journal, 28(14), 2090-2099.
Raveche, E. S., Salerno, E., Scaglione, B. J., Manohar, V., Abbasi, F., Lin, Y. C., ... & Marti, G. E. (2007). Abnormal microRNA-16 locus with synteny to human 13q14 linked to CLL in NZB mice. Blood, The Journal of the American Society of Hematology, 109(12), 5079-5086.
Rio-Machin, A., Ferreira, B. I., Henry, T., Gómez-López, G., Agirre, X., Alvarez, S., ... & Cigudosa, J. C. (2013). Downregulation of specific miRNAs in hyperdiploid multiple myeloma mimics the oncogenic effect of IgH translocations occurring in the non-hyperdiploid subtype. Leukemia, 27(4), 925-931.
Roccaro, A. M., Sacco, A., Thompson, B., Leleu, X., Azab, A. K., Azab, F., ... & Ghobrial, I. M. (2009). MicroRNAs 15a and 16 regulate tumor proliferation in multiple myeloma. Blood, The Journal of the American Society of Hematology, 113(26), 6669-6680.
Russo, G., Isobe, M., Pegoraro, L., Finan, J., Nowell, P. C., & Croce, C. M. (1988). Molecular analysis of at (7; 14)(g35; g32) chromosome translocation in a T cell leukemia of a patient with ataxia telangiectasia. Cell, 53(1), 137-144.
Saleh, A. D., Savage, J. E., Cao, L., Soule, B. P., Ly, D., DeGraff, W., ... & Simone, N. L. (2011). Cellular stress induced alterations in microRNA let-7a and let-7b expression are dependent on p53. PloS one, 6(10), e24429.
Schwindt, H., Akasaka, T., Zühlke-Jenisch, R., Hans, V., Schaller, C., Klapper, W., ... & Deckert, M. (2006). Chromosomal translocations fusing the BCL6 gene to different partner loci are recurrent in primary central nervous system lymphoma and may be associated with aberrant somatic hypermutation or defective class switch recombination. Journal of Neuropathology & Experimental Neurology, 65(8), 776-782.
Sonoki, T., Iwanaga, E., Mitsuya, H., & Asou, N. (2005). Insertion of microRNA-125b-1, a human homologue of lin-4, into a rearranged immunoglobulin heavy chain gene locus in a patient with precursor B-cell acute lymphoblastic leukemia. Leukemia, 19(11), 2009-2010.
Suzuki, H. I., Yamagata, K., Sugimoto, K., Iwamoto, T., Kato, S., & Miyazono, K. (2009). Modulation of microRNA processing by p53. Nature, 460(7254), 529-533.
Volinia, S., Calin, G. A., Liu, C. G., Ambs, S., Cimmino, A., Petrocca, F., ... & Croce, C. M. (2006). A microRNA expression signature of human solid tumors defines cancer gene targets. Proceedings of the National Academy of Sciences, 103(7), 2257-2261.
Wang, T., Zhang, X., Obijuru, L., Laser, J., Aris, V., Lee, P., ... & Wei, J. J. (2007). A micro‐RNA signature associated with race, tumor size, and target gene activity in human uterine leiomyomas. Genes, Chromosomes and Cancer, 46(4), 336-347.
Wong, K. Y., So, C. C., Loong, F., Chung, L. P., Lam, W. W. L., Liang, R., ... & Chim, C. S. (2011). Epigenetic inactivation of the miR-124-1 in haematological malignancies. PloS one, 6(4), e19027.
Yang, R. F., Chen, L. J., Li, J. Y., Li, C. M., Xu, J. R., Wu, Y. J., & Lu, H. (2010). microRNA-21 and microRNA-30b expression in multiple myeloma. Zhonghua xue ye xue za zhi= Zhonghua Xueyexue Zazhi, 31(1), 38-41.
Zhang, X., Wan, G., Berger, F. G., He, X., & Lu, X. (2011). The ATM kinase induces microRNA biogenesis in the DNA damage response. Molecular cell, 41(4), 371-383.